Organism: Actinobacillus pleuropneumoniae serotype 5b (strain L20)

Sub-pathway: 7,8-dihydroneopterin triphosphate from GTP
Step 1 of 1: GTP cyclohydrolase 1, gene folE (APL_0903), UniProt A3N0R3, EC 3.5.4.16
  GTP + H2O = 7,8-dihydroneopterin 3'-triphosphate + formate + H(+) [RHEA:17473]
  Evidence for the pathway: by sequence model

Pathway: 7,8-dihydroneopterin triphosphate biosynthesis (cofactor biosynthesis) in Actinobacillus pleuropneumoniae serotype 5b (strain L20).
